Pathway figure: An EGFR-centric view of EV biogenesis
Paper: Cooperation and Interplay between EGFR Signalling and Extracellular Vesicle Biogenesis in Cancer. Laura C. Zanetti-Domingues, et al. Cells. 2020 Dec;9(12):2639. PMC7764760, F2
Possible Homo sapiens genes, matched automatically to the figure's text: EGF, GRB2, EGFR, CP, AR

Caption: An EGFR-centric view of EV biogenesis. This cartoon describes the possible routes taken by EGFR in its journey through and out of the cell. Top panel: degradative pathway at high EGF dose (left), retrieval at low dose (middle), and recycling (right). Endoplasmic reticulum (ER) contacts with tubular buds, which lead to EGFR dephosphorylation by PTPB1, are also shown. Possible EGFR structures and relevant endocytic effectors are depicted in each location. Red frames highlight the different known pathways of EV biogenesis involving EGFR and its ligands, namely the ARF6-linked microvesicle pathway at the plasma membrane (bottom left), the classical exosome pathway involving sorting at the MVB (bottom middle) and the cancer-specific Large Oncosome pathway (bottom right).
